Xpo1 (MGI:MGI:2144013)
Organism: Mus musculus
Type: Gene Ontology causal activity model

Annotated activities:
- Xpo1 acts causally upstream of or within protein localization to nucleus (primary input Npm1) [mutant phenotype: PMID 16297385]
- Xpo1 acts causally upstream of or within protein localization to nucleus (primary input Cdk2) [mutant phenotype: PMID 16297385]
- Xpo1 acts causally upstream of or within protein export from nucleus (occurs in neuron) [mutant phenotype: PMID 11092755]
- Xpo1 acts causally upstream of or within regulation of protein export from nucleus [mutant phenotype: PMID 14981260]
- Xpo1 acts causally upstream of or within protein export from nucleus (occurs in fibroblast) [mutant phenotype: PMID 16459298]
- Xpo1 acts causally upstream of or within protein export from nucleus (occurs in neural stem cell) [mutant phenotype: PMID 19952108]
- Xpo1 acts causally upstream of or within regulation of centrosome duplication [mutant phenotype: PMID 16297385]
- Xpo1 acts causally upstream of or within regulation of protein catabolic process [mutant phenotype: PMID 15767664]
- Xpo1 acts causally upstream of or within protein export from nucleus [mutant phenotype: PMID 19064729]
- Xpo1 has nuclear export signal receptor activity [direct assay: PMID 12446771]
- Xpo1 has protein binding; input Rabl2; occurs in testis [physical interaction: PMID 23055941]
- Xpo1 has protein binding; input Vsx2 [physical interaction: PMID 15767664]
Other statements:
- Xpo1 (located in nucleus (part of skin; part of fibroblast)) [direct assay: PMID 16297385]
- Xpo1 (part of ribonucleoprotein complex) [sequence orthology: PMID 18809582]